KH 1060
Homo sapiens, Comparative Toxicogenomics Database, MeSH C074279

KH 1060 results in increased expression of mRNA:
- BGLAP (PMID 12898515)
- CAMP (PMID 15985530)
- CDKN1B (PMID 12907249)

KH 1060 results in decreased expression of protein:
- CCNE1, CDKN1A (PMID 12907249)

KH 1060 results in increased secretion of protein:
- BGLAP (PMID 12898515)

KH 1060 results in decreased activity of protein:
- CDK2 (PMID 12907249)

KH 1060 results in decreased phosphorylation of protein:
- RB1 (PMID 12907249)

KH 1060 binds to protein:
- VDR (PMID 15615532)

Interactions in context:
- Alitretinoin promotes the reaction [KH 1060 results in increased expression of BGLAP mRNA] (PMID 12898515)
- Alitretinoin promotes the reaction [KH 1060 results in increased secretion of BGLAP protein] (PMID 12898515)
- [KH 1060 co-treated with Alitretinoin] results in increased expression of BGLAP mRNA (PMID 12898515)
- [KH 1060 co-treated with Alitretinoin] results in increased secretion of BGLAP protein (PMID 12898515)
- KH 1060 promotes the reaction [CDKN1B protein binds to CDK2 protein] (PMID 12907249)
- KH 1060 results in decreased expression of and results in decreased phosphorylation of CDK2 protein (PMID 12907249)
- KH 1060 results in increased expression of and results in decreased degradation of CDKN1B protein (PMID 12907249)
